Akr1c18, aldo-keto reductase family 1, member C18 (Mus musculus)

Lipid-related gene in the LIPID MAPS Proteome Database (LMP001930). Gene ID 105349. UniProt Q3U538.

Synonyms: AW146047
Map Location: 13 A1 13
GO function: 17-alpha,20-alpha-dihydroxypregn-4-en-3-one dehydrogenase activity (IDA)
GO process: parturition (IMP); progesterone catabolic process (IDA); regulation of steroid biosynthetic process (IEA)
GO component: cytosol (IEA)
Domains: Aldo/keto reductase; Aldo/keto reductase subgroup; Aldo/keto reductase, conserved site; NADP-dependent oxidoreductase domain